# ZNF200 protein (gene ZNF200, UniProt A4IF67, BMDBP01792)

Organism: Bos taurus
Type: enzyme
General function: Involved in nucleic acid binding

## Associated metabolites
trans-Aconitic acid; Zinc